ncaldb (ZFIN:ZDB-GENE-040808-37)
Organism: Danio rerio
Type: Gene Ontology causal activity model

Annotated activities:
- ncaldb acts causally upstream of or within regulation of axon extension involved in axon guidance [PMID 28132687]
Other statements:
- ncaldb has no recorded location [GO_REF:0000015]